Alternate Carbon Metabolism in Lactococcus cremoris subsp. cremoris NZ9000
Subsystem of Koduru2022 - Lactococcus lactis subsp. cremoris NZ9000 (BioModels MODEL2210190009), a genome-scale metabolic model of Lactococcus cremoris subsp. cremoris NZ9000. It holds 2 reactions and 2 genes.

- N2 Acetyl L ornithine + 2_Oxoglutarate <-> N Acetyl L glutamate 5 semialdehyde + L_Glutamate in the cytoplasm. acetylornithine transaminase (EC 2.6.1.11), encoded by COBRAProtein29 [LLNZ_RS08805].
- D_Mannonate + Nicotinamide adenine dinucleotide <-> D_Fructuronate + H + Nicotinamide adenine dinucleotide reduced in the cytoplasm. Mannonate oxidoreductase (EC 1.1.1.57), encoded by COBRAProtein362 [LLNZ_RS04405].

Genes: COBRAProtein29, COBRAProtein362